MNXR164352: L-alanine--[L-alanyl-carrier protein] ligase

Reaction: an L-alanyl-[L-alanyl-carrier protein] + diphosphate + AMP = a holo-[L-alanyl-carrier protein] + L-alanine + ATP
Mass and charge balanced.
EC numbers: 6.2.1.67 (L-alanine--[L-alanyl-carrier protein] ligase)

The same reaction in each source database:
- MetaCyc RXN-19480: L-alanine + a holo-[L-alanyl-carrier protein] + ATP => an L-alanyl-[L-alanyl-carrier protein] + AMP + diphosphate
